Organism: Escherichia coli K-12
EC: 1.11.1.21
Copies in the complex: 4

## Function
Involved in catalase activity. Bifunctional enzyme with both catalase and broad- spectrum peroxidase activity. Displays also NADH oxidase, INH lyase and isonicotinoyl-NAD synthase activity.

## Reactions catalysed
2 Hydrogen peroxide => 2 Water + Oxygen

Enzyme or complex: hydroperoxidase I (Catalase-peroxidase, katG, UniProt P13029)